LTE4 (made or released through DPEP3)
Organism: Homo sapiens

Receptors in cell-cell communication lists:
CYSLTR1 (Cysteinyl leukotriene receptor 1): listed by CellChatDB v2; CysLTs signalling; non-protein signaling; PMID 33753496
CYSLTR2 (Cysteinyl leukotriene receptor 2): listed by CellChatDB v2; CysLTs signalling; non-protein signaling; PMID 33753496